Exacerbation of systemic lupus erythematosus (SLE)
Key event 1714, AOP-Wiki

Level of organisation: Individual
Upstream events: Increase of anti-DNA antibody from autoreactive B cell
Life stages: All life stages
Sex: Mixed

Part of:
- Binding to estrogen receptor (ER)-α in immune cells leading to exacerbation of systemic lupus erythematosus (SLE) (AOP 314, as adverse outcome)

How it works:
SLE is an autoimmune disease characterized by overproduction of a variety of anti-cell nuclear and other pathogenic autoantibodies. It is characterized by B-cell hyperactivity, polyclonal hypergammaglobulinemia, and glomerulonephritis as immune complex deposition. Once SLE is suspected, the initial evaluation should include an antinuclear antibody (ANA) test. This is a highly sensitive test, with positive results in about 94% of patients with SLE. However, it also has low specificity, and may be positive in healthy patients. If ANA results show a 1:40 titer or higher, more specific tests should be performed, including measurement of anti–double-stranded DNA (anti-dsDNA), anti-Smith, anti-RNP, anticardiolipin, beta-2 glycoprotein antibodies and lupus anticoagulant; elevated levels of one or more of these biomarkers increase the likelihood of SLE (Nguyet-Cam VL. 2016). In the Systemic Lupus International Collaborating Clinics 2012 classification for SLE, biopsy-proven lupus nephritis plus positive ANA or anti-dsDNA is sufficient to fulfil SLE classification criteria (Bernard T. 2017). SLE is the prototypic multisystem autoimmune disorder with a broad spectrum of clinical presentations encompassing almost all organs and tissues including skin, kidney, heart, lungs, and joints. The pathogenesis of SLE includes both genetic and environmental components with female sex strongly influencing pathogenesis. These factors lead to an irreversible break in immunological tolerance manifested by immune responses against endogenous nuclear antigens (Daniel P. 2011).
It has been determined in a murine model of SLE that ERα is required for disease progression and that ERα deficiency impedes the course of the disease (Bynote KK. 2008). There is increased ERα mRNA expression in PBMCs of SLE patients (Inui A. 2007). It is considered that MIE affect later events and result in SLE.

How it is measured or detected:
[in vivo assay]
Murine lupus models such as New Zealand Black (NZB)×New Zealand White (NZW) F1 (NZB/W F1), NZB.H-2bm12, NZB×SWR F1 (SNF1), MRL.lpr/lpr, and BXSB mice have led to a better understanding of the pathogenic mechanisms of lupus. All of these species of mice develop anti-dsDNA antibody, which is a characteristic of lupus, and die of uremia in early life. Among these murine lupus models, the natural course of NZB/W F1 mice is closer to human lupus than MRL.lpr/lpr and BXSB mice (Zhang DH. 1997, Pai SY. 2004, Daniel P. 2011).
For the disease onset, mice can monitor by proteinuria levels, body weights, blood urea nitrogen and appearance over time. (Gabriela T. 2019, John LS. 2008, Wang Y.1996). The major cause of death in the NZB/W F1 female is chronic glomerulonephritis with heavy mesangial deposits, tubular cast formation, proliferation of glomerular cells, prominent crescent formation, and a significant periglomerular and interstitial monocytic infiltrate. Extraglomerular renal deposits of IgG2a and C3 are present in the peritubular tissue and arterioles, and increase in frequency with age. Histological alterations in the kidney were assessed by Hematoxylin Eosin (H&E) and Periodic acid-Schiff (PAS) staining, expression of IgG and C3 was detected by immunohistochemistry (Gabriela T. 2019, Brian S. 1978).
To examine the relationship between oral contraceptive (OC) use and the development of SLE, analyzed data (1976 - 1990) from the Nurses’ Health Study cohort. The questionnaire used to assemble biennially the group sought information on a variety of health conditions and exposures, such as use of OCs, use of post-menopausal hormones (PMH), current and past cigarette smoking habits and other health practices. Incidence of SLE was defined by; 1) strict American College of Rheumatology (ACR) classification criteria (> or = 4 ACR criteria), 2) > or = 4 ACR criteria and any physician's diagnosis, 3) > or = 4 ACR criteria and diagnosis by an ACR-certified rheumatologist, 4) > or = 3 ACR criteria, or 5) diagnosis by a physician even if the patient did not meet the ACR criteria. (Bertsias G. 2012, Sanchez-Guerrero J.1997).
Typical clinical symptoms include combinations of renal disease, swollen joints, skin rash, hematologic disorders, respiratory, and neurologic dysfunction.

Taxonomic applicability:
Exacerbation of SLE is common in humans and rodents, and is considered likely to occur in other animal species, as well. SLE is an autoimmune disease that occurs primarily in women (9:1 compared to men) (Rider V. 2001). SLE is an autoimmune disease that affects predominantly women during reproductive years, and its evolution is altered by hormonal events such as menses, menopause, and especially pregnancy (Luis JJ. 2014). The incidence of SLE is markedly increased in females of child-bearing age (Grainne M. 2013). Th1/Th2 shift is one of the most important immunologic changes during gestation. It is due to the progressive increase of estrogens, which reach peak level in the third trimester of pregnancy. At these high levels, estrogens suppress the Th1-mediated responses and stimulate Th2-mediated immunologic responses. For this reason, Th1-mediated diseases, such as rheumatoid arthritis, tend to improve, while Th2-mediated diseases, such as SLE tend to worsen during pregnancy (Doria A. 2006).
Female MRL/lpr mice that developed lymphadenopathy and a lupus-like disease also exhibited a 50% higher mortality rate than males at 5 months of age. In (NZB×NZW) F1 mice too, females develop signs of SLE several months before males, with severe autoimmune hemolytic anemia, glomerulonephritis, and autoantibodies to single-stranded DNA, doublestranded DNA, and histones (Carlsten H. 1992).
The effects of estrogen receptor signaling on T cells also appear to be dose dependent (Melissa, and Gary 2011). Low serum levels (60‑100 pg/mL or 0.26‑0.43 nM) of estradiol have been shown to increase Th1 T-cell development in vitro through an ERα mediated mechanism (Maret A. 2003). In contrast of SLE exacerbated by Th2, treatment with low doses of estrogen (25 pg/ml or 0.1 nM) ameliorated autoimmune diseases (multiple sclerosis; MS, rheumatoid arthritis; RA, and experimental autoimmune encephalomyelitis; EAE, etc.) caused by Th1, while high doses (>1000 pg/ml or 4.3 nM), which mimic pregnancy levels, prevented EAE onset polarized T-cells to a Th2 phenotype in the EAE model (Bebo BF. 2001).

References:
- Nguyet-Cam Vu Lam, Maria V. Ghetu and Marzena L. BIENIEK. Systemic Lupus Erythematosus: Primary Care Approach to Diagnosis and Management. American Family Physician, 2016; 94 (4): 284-294.
- Bernard Thong and Nancy J. Olsen. Systemic lupus erythematosus diagnosis and management. Rheumatology 2017; 56: i3-i13.
- Daniel, P., Allison, S., Yiming, Y., Ying-Yi, Z. and Laurence, M. Murine Models of Systemic Lupus erythematosus. Journal of Biomedicine and Biotechnology 2011: ArticleID 271694
- Bynote, KK, Hackenberg, JM., Korach, K.S., Lubahn, D. B., Lane, P. H. and Gould, K. A. (2008). Estrogen receptor-alpha deficiency attenuates autoimmune disease in (NZB xNZW) F1 mice. Genes and Immunity. 9: 137-152.
- Inui A, Ogasawara H, Ogawa H, et al. Estrogen receptor expression by peripheral blood mononuclear cells of patients with systemic lupus erythematosus. Clin Rheumatol. 2007;26(10):1675-8.
- Zhang DH, Cohn L, Ray P, Bottomly K, Ray A. Transcription factor GATA-3 is differentially expressed in murine Th1 and Th2 cells and controls Th2-specific expression of the interleukin-5 gene. J Biol Chem. 1997. 22;272(34):21597-603.
- Pai SY, Truitt ML, Ho IC. GATA-3 deficiency abrogates the development and maintenance of T helper type 2 cells. Proc Natl Acad Sci U S A. 2004 Feb 17;101(7):1993-8.
- Gabriela, T., Yessia, H., Maria, R. B. and Mario, R. (2019), A Spontaneous Mouse Model of Lupus: Physiology and Therapy. IntechOpen Limited: 1-24.
- John, L. S., Jackie, E., Phil, R., Kenneth, S. K. and Gary, S. G. (2008), Impact of estrogen receptor deficiency on disease expression in the NZM2410 lupus prone mouse. Clin Immunol. 128(2): 259-268.
- Wang, Y., Hu, Q., Madri, J. A., Rollins, S.A., Chodera, A, and Matis, L. A. (1996), Amelioration of lupus-like autoimmune disease in NZB/W F1 mice after treatment with a blocking monoclonal antibody specific for complement component C5. Proc Natl Acad Sci U S A. 93(16):8563-8568.
- Brian S. Andrews, Robert A. Eisenberg, Argyrios N. Theofilopoulos, S Izui, Curtis B. Wilson, Patricia J. McConahey, Edwin D. Murphy, John B. Roths and Frank J. Dixon. Spontaneous Murine Lupus-Like Syndromes. Clinical and Immunopathological Manifestations in Several Strains. J. EXP. Med. 1978; 148(5):1198-215
- Bertsias G, Ricard Cervera and Dimitrios T. Boumpas. Systemic Lupus Erythematosus: Pathogenesis and Clinical Features. 20_Eular_Fpp.indd. 2012; 476-505.
- Sanchez-Guerrero J. Karlson EW. Liang MH. Hunter DJ,. Speizer F. E, and Colditz. G. A. Past Use of Oral Contraceptives and the Risk of Developing Systemic Lupus Erythematosus. Arthritis Rheum. 1997; 40 (5): 804-808.
- Rider, V. and Abdou, N. I. (2001). Gender differences in autoimmunity: molecular basis for estrogen effects in systemic lupus erythematosus. International Immunopharmacology 1(6): 1009-1024.
- Luis, J. J., Gabriela, M., Pilar, C.-D., Carmen, N., Olga V.-L. and Miguel., A. S. (2014). Risk factors of systemic lupus erythematosus ﬂares during pregnancy. Immunologic Research 60: 184-192
- Grainne, M. and David, I. (2013). Effect of gender on clinical presentation in systemic lupus erythematosus. Rheumatology 52: 2108-2115
- Doria, A., Iaccarino, L., Sarzi-Puttini, P., Ghirardello, A., Zampieri, S., Arienti, S., Cutolo, M. and Todesco, S. (2006). Estrogens in pregnancy and systemic lupus erythematosus. Annals of the New York Academy of Sciences 1069: 247-256.
- Carlsten H, Nilsson N, Tarkowski A, et al. Estrogen accelerates immune complex glomerulonephritis but ameliorates T cell-mediated vasculitis and sialadenitis in autoimmune MRL lpr/lpr mice. Cell Immunol. 1992;144(1):190-202.
- Melissa, C and Gary, G (2011). Estrogen Receptors in Immunity and Autoimmunity. Clinical Reviews in Allergy & Immunology 40: 66-73.
- Maret, A., Coudert, J. D., Garidou, L., Foucras, G., Gourdy, P., Krust, A., Dupont, S., Chambon, P., Druet, P., Bayard, F. and Guéry, J. C. (2003). Estradiol enhances primary antigen-specific CD4 T cell responses and Th1 development in vivo. Essential role of estrogen receptor α expression in hematopoietic cells. The European Journal of Immunology 33: 512-521.
- Bebo, B. F. Jr., Fyfe-Johnson, A., Adlard, K., Beam, A. G., Vandenbark, A. A.and Offner, H. Low-Dose Estrogen Therapy Ameliorates Experimental Autoimmune Encephalomyelitis in Two Different Inbred Mouse Strains. (2001). The Journal of Immunology. 166: 2080-2089.
- Grimaldi CM, Cleary J, Dagtas AS, Moussai D, Diamond B. Estrogen alters thresholds for B cell apoptosis and activation. J Clin Invest. 2002;109(12):1625-33.
- Peeva E, Grimaldi C, Spatz L, Diamond B. Bromocriptine restores tolerance in estrogen-treated mice. J Clin Invest. 2000;106(11):1373-9.
- Buyon JP. Hormone replacement therapy in postmenopausal women with systemic lupus erythematosus. J Am Med Womens Assoc (1998) 53(1):13-17.
- OECD Series on Testing and Assessment [Revised Guidance Document 150 on Standardised Test Guidelines for Evaluating Chemicals for Endocrine Disruption. 2019].